Reaction: octadecanoyl-CoA + Ferricenium hexafluorophosphate = (2E)-octenoyl-CoA + Ferrocenium hexafluorophosphate
Not balanced or not checked.
Compounds:
- octadecanoyl-CoA (MNXM1104352; chebi:57394), C39H66N7O17P3S, charge -4, SMILES CCCCCCCCCCCCCCCCCC(=O)SCCNC(=O)CCNC(=O)[C@H](O)C(C)(C)COP(=O)([O-])OP(=O)([O-])OC[C@H]1O[C@@H](N2C=NC3=C2N=CN=C3N)[C@H](O)[C@@H]1OP(=O)([O-])[O-]
- Ferricenium hexafluorophosphate (MNXM162427; sabiorkM:20753), C10H10Fe, charge 1, SMILES C1=C[CH-]C=C1.C1=C[CH-]C=C1.[Fe+3]
- (2E)-octenoyl-CoA (MNXM1106007; chebi:62242), C29H44N7O17P3S, charge -4, SMILES CCCCC/C=C/C(=O)SCCNC(=O)CCNC(=O)[C@H](O)C(C)(C)COP(=O)([O-])OP(=O)([O-])OC[C@H]1O[C@@H](N2C=NC3=C2N=CN=C3N)[C@H](O)[C@@H]1OP(=O)([O-])[O-]
- Ferrocenium hexafluorophosphate (MNXM162428; sabiorkM:20754)

The same reaction in each source database:
- SABIO-RK: Stearoyl-CoA + Ferricenium hexafluorophosphate = trans-Oct-2-enoyl-CoA + Ferrocenium hexafluorophosphate

Names: long-chain-acyl-CoA dehydrogenase
EC numbers: 1.3.8.8 (long-chain-acyl-CoA dehydrogenase)
Source identifiers: SABIO-RK 6814
MetaNetX MNXR132967
